Pathway figure: The proposed metabolic pathway of 45 identified metabolites of procyanidin B2 in mice
Paper: Profiling and Distribution of Metabolites of Procyanidin B2 in Mice by UPLC-DAD-ESI-IT-TOF-MSn Technique. Ying Xiao, et al. Front Pharmacol. 2017;8:231. PMC5415559, Figure 5
